Organism: Saccharomyces cerevisiae S288C
Assembly: Heterotetramer

Components:
1. tetra-mu3-sulfido-tetrairon (CHEBI:49883), 1 copy
2. POL2 (DNA polymerase epsilon catalytic subunit A, UniProt P21951), 1 copy
3. DPB2 (DNA polymerase epsilon subunit B, UniProt P24482), 1 copy
4. DPB3 (DNA polymerase epsilon subunit C, UniProt P27344), 1 copy
5. DPB4 (DNA polymerase epsilon subunit D, UniProt Q04603), 1 copy

EC: 2.7.7.7
Rhea reactions: RHEA:22508
Evidence: physical interaction evidence used in manual assertion (ECO:0000353); intact:EBI-866653
References: PMID 12806123

Complex: DNA polymerase epsilon complex
Complex Portal accession: CPX-2110
Also called: DNA polymerase epsilon heterotetramer; Pol epsilon

Believed to play a role in the elongation of both leading and lagging strands of chromosomal DNA in eukaryotic cells. Required for DNA replication, DNA repair, transcriptional silencing and sister-chromatid cohesion.

Gene Ontology: epsilon DNA polymerase complex (GO:0008622); DNA-directed DNA polymerase activity (GO:0003887); DNA-dependent DNA replication (GO:0006261); double-stranded DNA binding (GO:0003690)